Caption: Proposed biosynthetic pathway of D. huoshanense polysaccharides. Multiple arrows show the multistep reaction.
Paper: Characterization of GMPP from Dendrobium huoshanense yielding GDP-D-mannose. Yuqi Yi, et al. Open Life Sci. 2021;16(1):102-107. PMC7988358, Figure 1
Pathway figure: Proposed biosynthetic pathway of D
